Pathway figure: Advances in Immunotherapy and the TGFB Resistance Pathway in Metastatic Bladder Cancer
Paper: Advances in Immunotherapy and the TGF-β Resistance Pathway in Metastatic Bladder Cancer. David J. Benjamin, et al. Cancers (Basel). 2021 Nov;13(22):5724. PMC8616345, F2
Possible Homo sapiens genes, matched automatically to the figure's text: SMAD7, SMURF2, SMAD4, SMAD2, SMAD3, TF
Possible Mus musculus genes, matched automatically to the figure's text: Smad7, Smurf2, Smad4, Smad2, Smad3, It

Caption: TGF-β signaling pathway (adapted from “TGF-β signaling”, by BioRender.com (2021). Retrieved from https://app.biorender.com/biorender-templates, accessed on 14 October 2021).
